# References for The Gas-transporting Heparin-modified Polyether Ketone Hollow Fiber Membrane (PEEK-HFM) Family (TC 1.D.262)

Li, S., S. Zhou, X. Qin, S. Zhang, X.U. Zhao, K. Wang, and P. Liu. (2024). Heparin-modified polyether ether ketone hollow fiber membrane with improved hemocompatibility and air permeability used for extracorporeal membrane oxygenation. Int J Biol Macromol 279: 135481.